A KEGG ortholog group

This ortholog is NCK-interacting protein with SH3 domain.
KEGG ortholog K28828
Symbol: NCKIPSD, SPIN90

## Genes in model organisms
Homo sapiens (human): NCKIPSD
Drosophila melanogaster (fruit fly): CG2258
Rattus norvegicus (rat): Nckipsd
